Curated chemical-gene interactions, Comparative Toxicogenomics Database
Organism: Mus musculus

The compound results in increased expression of mRNA:
- Agr2, Calm3, Ccl12, Ccl6, Ccl9, Ccnb2, Ccr2, Cdc20, Ch25h, Chil3, Cks2, Clca1, Ctsk, Ctss, Ctsz, Gadd45a, Hmox1, Il1b, Il6st, Il7r, Iqgap1, Itgax, Jchain, Lcn2, Mmp12, Mt1, Plxnb2, Snw1, Sox4, Spp1, SPRR2A, Tox2, Tram1 (PMID 16251409)
- Acsbg1, Ccl2, Ccl8, Ereg, Fgl1, Fosl1, Hmga2, Il1rl1, Il6, Lamc2, Mmp10, Mmp3, Plau, Prl2c1, Prl2c5, Raet1c, Runx1, Serpine1, Styk1, Tnfrsf9, Tnnt2, Vsig10 (PMID 23917077)
- Adamts2, Areg, Cd44, Ckap2, Col1a2, Col3a1, Col4a1, Col5a1, Cxcl10, Eln, Emilin1, Fn1, Mmp14, Mmp20, Nrcam, Nuf2, Pbk, Stbd1, Thbs1, Tnc, Tsp1, Vcan (PMID 21514415)
- Col1a1, Mmp9, Pdgfa, Pdgfb, Tgfb1, Tnf (PMID 18039278)
- Ddit3, Hspa5 (PMID 25324550)
- Kdm6b, Retnla (PMID 26699812)
- Mmp13, Timp1 (PMID 16571779)
- Igf1 (PMID 1705203)
- Il4 (PMID 17200189)
- Prl2c2 (PMID 9006111)
- Tgfa (PMID 9846974)

The compound results in decreased expression of mRNA:
- Bmp6, CCL14, Cdkn1b, Cdo1, CES3, Col1a2, Dpep1, Eng, Flt1, Fmo3, Gsta3, Hsd11b1, Igfbp6, Mapt, Mmp3, Ms4a4d, Myl4, Ogn, Pcdha6, Pdgfra, Smad7, Sod3, Thbd, Tinagl1, Tns2 (PMID 16251409)
- Bpifa1, Cyp2a4, Cytl1, Hamp, Hlf, Mb, Myl7, Myoz2, Myrip, Sult1d1, Tcap, Thrsp (PMID 21514415)
- Adipoq, Lep, Or10al6, Or5t18, Otop1, Serpine1, Trhr2, Vmn1r176 (PMID 23917077)

The compound results in increased expression of protein:
- Ccl2, Ccl3, Ccl4, Ccl5, Csf2, Csf3, Cxcl1, Il10, Il12b, Il13, Il1a, Il1b, Mki67 (PMID 17200189)
- Clca1, Ctsk, Il4, Il5, Il6 (PMID 16251409)
- Hspa5 (PMID 25324550)
- Mpo (PMID 16266986)
- Sod1 (PMID 26699812)
- Tgfb1 (PMID 19817698)
- Tnf (PMID 9846974)

The compound results in increased expression of:
- Cxcl12, Mmp7, Mmp9, Tgfb1, Vps4b (PMID 19105532)
- Ccn2 (PMID 19817698)

The compound results in increased activity of protein:
- Egfr, Mmp12, Mmp2, Mmp9 (PMID 16571779)
- Rac1 (PMID 19684199)
- Tgfb1 (PMID 18569384)

The compound affects the expression of mRNA:
- Chil3, Kdm6b, Retnla, Tnf (PMID 26699812)

The compound affects the expression of protein:
- Chil3, Tgfb1, Tnf (PMID 26699812)

The compound results in increased phosphorylation of protein:
- Mapk1, Mapk3 (PMID 10751356)
- Prkd1 (PMID 19116364)

The compound results in decreased expression of protein:
- Bcl2l11 (PMID 19116364)
- Ccl11 (PMID 21514415)

The compound results in increased secretion of protein:
- Hmgb1 (PMID 24160326)
- Tnf (PMID 19684199)

The compound results in increased oxidation of protein:
- Stat6 (PMID 26699812)

The compound results in increased splicing of mRNA:
- Xbp1 (PMID 25324550)

Interactions in context:
- SPP1 gene mutant form inhibits the reaction [the compound results in increased expression of ADAMTS2 mRNA] (PMID 21514415)
- SPP1 gene mutant form inhibits the reaction [the compound results in increased expression of AREG mRNA] (PMID 21514415)
- PRKD1 protein affects the reaction [the compound results in decreased expression of BCL2L11 protein] (PMID 19116364)
- U 0126 promotes the reaction [the compound results in decreased expression of BCL2L11 protein] (PMID 19116364)
- SPP1 gene mutant form inhibits the reaction [the compound results in decreased expression of BPIFA1 mRNA] (PMID 21514415)
- SPP1 gene mutant form promotes the reaction [the compound results in decreased expression of CCL11 protein] (PMID 21514415)
- PRKDC affects the reaction [the compound results in increased expression of CCL2 protein] (PMID 17200189)
- PRKDC affects the reaction [the compound results in increased expression of CCL3 protein] (PMID 17200189)
- SPP1 gene mutant form inhibits the reaction [the compound results in increased expression of CCL3 protein] (PMID 21514415)
- SPP1 gene mutant form inhibits the reaction [the compound results in increased expression of CCL4 protein] (PMID 21514415)
- PRKDC affects the reaction [the compound results in increased expression of CCL5 protein] (PMID 17200189)
- TGFB1 protein affects the reaction [the compound results in increased expression of CCN2] (PMID 19817698)
- [MPO protein affects the susceptibility to the compound] which affects the expression of CCND1 protein (PMID 16266986)
- Leflunomide affects the reaction [the compound affects the expression of CHIL3 mRNA] (PMID 26699812)
- polyethylene glycol-superoxide dismutase affects the reaction [the compound affects the expression of CHIL3 mRNA] (PMID 26699812)
- STAT6 protein affects the reaction [the compound affects the expression of CHIL3 mRNA] (PMID 26699812)
- STAT6 protein affects the reaction [the compound affects the expression of CHIL3 protein] (PMID 26699812)
- SPP1 gene mutant form inhibits the reaction [the compound results in increased expression of CKAP2 mRNA] (PMID 21514415)
- SPP1 gene mutant form inhibits the reaction [the compound results in increased expression of COL1A2 mRNA] (PMID 21514415)
- SPP1 gene mutant form inhibits the reaction [the compound results in increased expression of COL3A1 mRNA] (PMID 21514415)
- PRKDC affects the reaction [the compound results in increased expression of CSF2 protein] (PMID 17200189)
- NLRP3 protein affects the reaction [the compound results in increased expression of CXCL1 protein] (PMID 18403674)
- PRKDC affects the reaction [the compound results in increased expression of CXCL1 protein] (PMID 17200189)
- SPP1 gene mutant form inhibits the reaction [the compound results in increased expression of CXCL10 mRNA] (PMID 21514415)
- SPP1 gene mutant form inhibits the reaction [the compound results in decreased expression of CYP2A4 mRNA] (PMID 21514415)
- N-(2(R)-2-(hydroxamidocarbonylmethyl)-4-methylpentanoyl)-L-tryptophan methylamide inhibits the reaction [the compound results in increased activity of EGFR protein] (PMID 16571779)
- SPP1 gene mutant form inhibits the reaction [the compound results in increased expression of ELN mRNA] (PMID 21514415)
- SPP1 gene mutant form inhibits the reaction [the compound results in decreased expression of FMO3 mRNA] (PMID 21514415)
- SPP1 gene mutant form inhibits the reaction [the compound results in decreased expression of HAMP mRNA] (PMID 21514415)
- SPP1 gene mutant form inhibits the reaction [the compound results in decreased expression of HLF mRNA] (PMID 21514415)
- PRKDC affects the reaction [the compound results in increased expression of IL10 protein] (PMID 17200189)
- PRKDC affects the reaction [the compound results in increased expression of IL12B protein] (PMID 17200189)
- SPP1 gene mutant form inhibits the reaction [the compound results in increased expression of IL12B protein] (PMID 21514415)
- PRKDC affects the reaction [the compound results in increased expression of IL13 protein] (PMID 17200189)
- NLRP3 protein affects the reaction [the compound results in increased expression of IL1B protein] (PMID 18403674)
- SPP1 gene mutant form inhibits the reaction [the compound results in increased expression of IL1B protein] (PMID 21514415)
- PRKDC affects the reaction [the compound results in increased expression of IL4 protein] (PMID 17200189)
- PRKDC protein affects the reaction [the compound results in increased expression of IL4 mRNA] (PMID 17200189)
- SPP1 gene mutant form inhibits the reaction [the compound results in increased expression of IL4 protein] (PMID 21514415)
- PRKDC affects the reaction [the compound results in increased expression of IL5 protein] (PMID 17200189)
- SPP1 gene mutant form inhibits the reaction [the compound results in increased expression of IL6 protein] (PMID 21514415)
- the compound results in increased expression of and results in increased phosphorylation of JUN protein (PMID 19116364)
- PRKD1 protein affects the reaction [the compound results in increased expression of and results in increased phosphorylation of JUN protein] (PMID 19116364)
- the compound promotes the reaction [KDM6B protein affects the expression of TNF mRNA] (PMID 26699812)
- the compound promotes the reaction [STAT6 protein binds to KDM6B promoter] (PMID 26699812)
- KDM6B protein affects the reaction [the compound results in increased expression of RETNLA mRNA] (PMID 26699812)
- KDM6B protein affects the reaction [the compound results in increased expression of TNF mRNA] (PMID 26699812)
- Leflunomide inhibits the reaction [the compound results in increased expression of KDM6B mRNA] (PMID 26699812)
- STAT6 protein affects the reaction [the compound affects the expression of KDM6B mRNA] (PMID 26699812)
- the compound promotes the reaction [MAPK1 protein binds to PRKD1 protein] (PMID 19116364)
- N-(2(R)-2-(hydroxamidocarbonylmethyl)-4-methylpentanoyl)-L-tryptophan methylamide inhibits the reaction [the compound results in increased phosphorylation of MAPK1 protein] (PMID 16571779)
- PRKD1 protein affects the reaction [the compound results in increased phosphorylation of MAPK1 protein] (PMID 19116364)
- the compound promotes the reaction [MAPK3 protein binds to PRKD1 protein] (PMID 19116364)
- N-(2(R)-2-(hydroxamidocarbonylmethyl)-4-methylpentanoyl)-L-tryptophan methylamide inhibits the reaction [the compound results in increased phosphorylation of MAPK3 protein] (PMID 16571779)
- PRKD1 protein affects the reaction [the compound results in increased phosphorylation of MAPK3 protein] (PMID 19116364)
- SPP1 gene mutant form inhibits the reaction [the compound results in decreased expression of MB mRNA] (PMID 21514415)
- [MPO protein affects the susceptibility to the compound] which affects the expression of MKI67 protein (PMID 16266986)
- PRKDC protein affects the reaction [the compound results in increased expression of MKI67 protein] (PMID 17200189)
- 2-(4-morpholinyl)-8-phenyl-4H-1-benzopyran-4-one inhibits the reaction [the compound results in increased expression of MMP12 mRNA] (PMID 16571779)
- PRKDC protein affects the reaction [the compound results in increased expression of MMP12 mRNA] (PMID 16571779)
- rottlerin inhibits the reaction [the compound results in increased expression of MMP12 mRNA] (PMID 16571779)
- U 0126 inhibits the reaction [the compound results in increased expression of MMP12 mRNA] (PMID 16571779)
- 2-(4-morpholinyl)-8-phenyl-4H-1-benzopyran-4-one inhibits the reaction [the compound results in increased expression of MMP13 mRNA] (PMID 16571779)
- PRKDC protein affects the reaction [the compound results in increased expression of MMP13 mRNA] (PMID 16571779)
- rottlerin inhibits the reaction [the compound results in increased expression of MMP13 mRNA] (PMID 16571779)
- RTKI cpd inhibits the reaction [the compound results in increased expression of MMP13 mRNA] (PMID 16571779)
- U 0126 inhibits the reaction [the compound results in increased expression of MMP13 mRNA] (PMID 16571779)
- MPO protein affects the susceptibility to the compound (PMID 16266986)
- SPP1 gene mutant form inhibits the reaction [the compound results in decreased expression of MYL7 mRNA] (PMID 21514415)
- SPP1 gene mutant form inhibits the reaction [the compound results in decreased expression of MYOZ2 mRNA] (PMID 21514415)
- SPP1 gene mutant form inhibits the reaction [the compound results in decreased expression of MYRIP mRNA] (PMID 21514415)
- SPP1 gene mutant form inhibits the reaction [the compound results in increased expression of NRCAM mRNA] (PMID 21514415)
- SPP1 gene mutant form inhibits the reaction [the compound results in increased expression of NUF2 mRNA] (PMID 21514415)
- SPP1 gene mutant form inhibits the reaction [the compound results in increased expression of PBK mRNA] (PMID 21514415)
- [TNFRSF1A gene mutant form co-treated with TNFRSF1B gene mutant form] inhibits the reaction [the compound results in increased expression of PDGFA mRNA] (PMID 9846974)
- PDGFB protein results in increased susceptibility to the compound (PMID 15511213)
- the compound promotes the reaction [PRKCD protein binds to PRKD1 protein] (PMID 19116364)
- PRKCD gene mutant form results in decreased susceptibility to the compound (PMID 19116364)
- PRKCD protein affects the reaction [the compound results in increased phosphorylation of PRKD1 protein] (PMID 19116364)
- Acetylcysteine inhibits the reaction [the compound results in increased expression of PRL2C2 mRNA] (PMID 9006111)
- RAC1 gene mutant form results in decreased susceptibility to the compound (PMID 19684199)
- RAC1 protein affects the reaction [the compound results in increased expression of TNF mRNA] (PMID 19684199)
- RAC1 protein inhibits the reaction [the compound results in increased secretion of TNF protein] (PMID 19684199)
- Leflunomide affects the reaction [the compound affects the expression of RETNLA mRNA] (PMID 26699812)
- polyethylene glycol-superoxide dismutase affects the reaction [the compound affects the expression of RETNLA mRNA] (PMID 26699812)
- STAT6 protein affects the reaction [the compound affects the expression of RETNLA mRNA] (PMID 26699812)
- Dithiothreitol inhibits the reaction [SOD1 protein affects the reaction [the compound results in increased oxidation of STAT6 protein]] (PMID 26699812)
- SOD1 protein affects the reaction [the compound results in increased oxidation of STAT6 protein] (PMID 26699812)
- SPP1 gene mutant form inhibits the reaction [the compound results in decreased expression of SULT1D1 mRNA] (PMID 21514415)
- SPP1 gene mutant form inhibits the reaction [the compound results in decreased expression of TCAP mRNA] (PMID 21514415)
- SPP1 gene mutant form inhibits the reaction [the compound results in decreased expression of THRSP mRNA] (PMID 21514415)
- SPP1 gene mutant form inhibits the reaction [the compound results in increased expression of STBD1 mRNA] (PMID 21514415)
- SPP1 gene mutant form inhibits the reaction [the compound results in increased expression of THBS1 mRNA] (PMID 21514415)
- SPP1 gene mutant form inhibits the reaction [the compound results in increased expression of TIMP1 mRNA] (PMID 21514415)
- SPP1 gene mutant form inhibits the reaction [the compound results in increased expression of TNC mRNA] (PMID 21514415)
- SPP1 gene mutant form inhibits the reaction [the compound results in increased expression of TSP1 mRNA] (PMID 21514415)
- SPP1 gene mutant form inhibits the reaction [the compound results in increased expression of VCAN mRNA] (PMID 21514415)
- SPP1 gene mutant form results in decreased susceptibility to the compound (PMID 21514415)
- the compound promotes the reaction [Polyethylene Glycols results in increased oxidation of STAT6 protein] (PMID 26699812)
- the compound results in increased oxidation of and results in increased phosphorylation of STAT6 protein (PMID 26699812)
- Dithiothreitol inhibits the reaction [the compound promotes the reaction [Polyethylene Glycols results in increased oxidation of STAT6 protein]] (PMID 26699812)
- Dithiothreitol inhibits the reaction [the compound promotes the reaction [polyethylene glycol-superoxide dismutase results in increased oxidation of STAT6 protein]] (PMID 26699812)
- Dithiothreitol inhibits the reaction [the compound results in increased oxidation of STAT6 protein] (PMID 26699812)
- Leflunomide inhibits the reaction [the compound results in increased phosphorylation of STAT6 protein] (PMID 26699812)
- polyethylene glycol-superoxide dismutase affects the reaction [STAT6 protein affects the reaction [the compound affects the expression of TNF mRNA]] (PMID 26699812)
- STAT6 protein affects the reaction [the compound affects the expression of TGFB1 protein] (PMID 26699812)
- STAT6 protein affects the reaction [the compound affects the expression of TNF mRNA] (PMID 26699812)
- STAT6 protein affects the reaction [the compound affects the expression of TNF protein] (PMID 26699812)
- [TNFRSF1A gene mutant form co-treated with TNFRSF1B gene mutant form] inhibits the reaction [the compound results in increased expression of TGFA mRNA] (PMID 9846974)
- the compound promotes the reaction [TNF protein results in increased expression of TGFB1 mRNA] (PMID 18569384)
- U 0126 inhibits the reaction [the compound results in increased expression of TIMP1 mRNA] (PMID 16571779)
- Leflunomide affects the reaction [the compound affects the expression of TNF mRNA] (PMID 26699812)
- [TNFRSF1A gene mutant form co-treated with TNFRSF1B gene mutant form] results in decreased susceptibility to the compound (PMID 9846974)

Effects on cell and tissue processes:
- the compound results in increased apoptotic process, in Lung, Epithelial Cells, Cell Line (PMID 19116364)
- PRKD1 protein affects the reaction [the compound results in increased apoptotic process], in Lung, Epithelial Cells, Cell Line (PMID 19116364)
- pyrazolanthrone inhibits the reaction [the compound results in increased apoptotic process], in Lung, Epithelial Cells, Cell Line (PMID 19116364)
- the compound results in increased cell population proliferation, in Epithelial Cells (PMID 16266986)
- the compound results in increased cell population proliferation, in Lung (PMID 9846974)
- MPO protein affects the reaction [the compound results in increased cell population proliferation], in Epithelial Cells (PMID 16266986)
- [TNFRSF1A gene mutant form co-treated with TNFRSF1B gene mutant form] inhibits the reaction [the compound results in increased cell population proliferation], in Lung (PMID 9846974)
- the compound results in increased collagen fibril organization, in Lung (PMID 19105532, 19684199)
- CAT protein inhibits the reaction [the compound results in increased collagen fibril organization], in Lung (PMID 19684199)
- RAC1 protein affects the reaction [the compound results in increased collagen fibril organization], in Lung (PMID 19684199)
- the compound results in increased hydrogen peroxide biosynthetic process, in Macrophages (PMID 26699812)
- the compound results in increased leukocyte chemotaxis involved in inflammatory response, in Lung (PMID 16266986, 18403674)
- MPO protein affects the reaction [the compound results in increased leukocyte chemotaxis involved in inflammatory response], in Lung (PMID 16266986)
- NLRP3 protein affects the reaction [the compound results in increased leukocyte chemotaxis involved in inflammatory response], in Lung (PMID 18403674)
- the compound results in increased lymphocyte chemotaxis, in Pleural Cavity (PMID 21514415)
- SPP1 gene mutant form inhibits the reaction [the compound results in increased lymphocyte chemotaxis], in Pleural Cavity (PMID 21514415)
- STAT6 protein affects the reaction [[polyethylene glycol-superoxide dismutase co-treated with the compound] results in increased macrophage activation], in Bone Marrow, Macrophages, Cells, Cultured (PMID 26699812)
- the compound results in increased negative regulation of cell size, in Adipocytes, White (PMID 23917077)
- the compound results in increased positive regulation of autophagosome assembly, in Embryo, Mammalian, Fibroblasts, Cells, Cultured (PMID 24735948)
- MAPK9 protein promotes the reaction [the compound results in increased positive regulation of autophagosome assembly], in Embryo, Mammalian, Fibroblasts, Cells, Cultured (PMID 24735948)
- the compound results in increased positive regulation of cell death, in Lung (PMID 21514415)
- the compound results in increased positive regulation of cell death, in RAW 264.7 Cells (PMID 23917077)
- SPP1 gene mutant form inhibits the reaction [the compound results in increased positive regulation of cell death], in Lung (PMID 21514415)
- the compound results in increased positive regulation of eosinophil extravasation, in Pleural Cavity (PMID 21514415)
- SPP1 gene mutant form inhibits the reaction [the compound results in increased positive regulation of eosinophil extravasation], in Pleural Cavity (PMID 21514415)
- the compound results in increased positive regulation of inflammatory response, in Pleural Cavity (PMID 21514415)
- SPP1 gene mutant form inhibits the reaction [the compound results in increased positive regulation of inflammatory response], in Pleural Cavity (PMID 21514415)
- the compound results in increased positive regulation of macrophage migration, in RAW 264.7 Cells (PMID 23917077)
- the compound results in increased protein hydroxylation, in Lung (PMID 19684199)
- CAT protein inhibits the reaction [the compound results in increased protein hydroxylation], in Lung (PMID 19684199)
- the compound results in increased reactive oxygen species biosynthetic process, in Monocytes (PMID 19684199)
- the compound results in increased reactive oxygen species biosynthetic process, in Lung (PMID 19684199)
- CAT protein inhibits the reaction [the compound results in increased reactive oxygen species biosynthetic process], in Monocytes (PMID 19684199)
- RAC1 protein affects the reaction [the compound results in increased reactive oxygen species biosynthetic process], in Monocytes (PMID 19684199)

Compound: Asbestos, Serpentine (MeSH D017632)
